Left side:
- (6S)-3,3-dimethylpiperidine-2,6-dicarboxylate [(6S)-3,3-dimethylpiperidinium-2,6-dicarboxylate]: CHEBI:194025; formula C9H14NO4, charge -1; SMILES CC1(C)CC[C@@H](C(=O)[O-])[NH2+]C1C(=O)[O-]
- 2-oxoglutarate [2-oxoglutarate(2−)]: CHEBI:16810; formula C5H4O5, charge -2; SMILES O=C([O-])CCC(=O)C(=O)[O-]
- AH2 [hydrogen donor]: CHEBI:17499; formula H2R, charge 0; SMILES [H]*[H]
- O2 [dioxygen]: CHEBI:15379; formula O2, charge 0; SMILES O=O
- H(+) [hydron]: CHEBI:15378; formula H, charge 1; SMILES [H+]
Right side:
- (2S)-5,5-dimethylpiperidine-2-carboxylate [(2S)-5,5-dimethylpiperidinium-2-carboxylate]: CHEBI:194026; formula C8H15NO2, charge 0; SMILES CC1(C)CC[C@@H](C(=O)[O-])[NH2+]C1
- succinate [succinate(2−)]: CHEBI:30031; formula C4H4O4, charge -2; SMILES O=C([O-])CCC(=O)[O-]
- A [hydrogen acceptor]: CHEBI:13193; formula R, charge 0; SMILES *
- H2O [water]: CHEBI:15377; formula H2O, charge 0; SMILES O
- 2 x CO2 [carbon dioxide]: CHEBI:16526; formula CO2, charge 0; SMILES O=C=O
Reaction SMILES (left to right): CC1(C)CC[C@@H](C(=O)[O-])[NH2+]C1C(=O)[O-].O=C([O-])CCC(=O)C(=O)[O-].[H]*[H].O=O.[H+]>>CC1(C)CC[C@@H](C(=O)[O-])[NH2+]C1.O=C([O-])CCC(=O)[O-].*.O=C=O.O=C=O.[H]O[H]
Status: approved, chemically balanced.

Enzymes curated in Swiss-Prot (1 proteins, 1 organisms):
- Aspergillus flavus (strain ATCC 200026 / FGSC A1120 / IAM 13836 / NRRL 3357 / JCM 12722 / SRRC 167): flvA, Bifunctional enzyme flvA (B8NHD6; physiological direction left-to-right; experimental; PMID:31885262)

Literature: PMID:31885262

These participants make up RHEA:76587: (6S)-3,3-dimethylpiperidine-2,6-dicarboxylate + 2-oxoglutarate + AH2 + O2 + H(+) = (2S)-5,5-dimethylpiperidine-2-carboxylate + succinate + A + 2 CO2 + H2O
